AP1G2 (Homo sapiens): relations recorded in Comparative Toxicogenomics Database
Pathway Commons computed the links between genes from records about chemicals. Many just mean that two genes share a chemical or a treatment in the cited papers.

AP1G2 is affected by 2,2',4,4'-Tetrabromodiphenyl ether [PMID 31675489]; 2,3,7,8-tetrachlorodibenzodioxine [PMID 20106945]; 2,4,6-tribromophenol [PMID 31675489]; 2,4-dibromophenyl 2,4,6-tribromophenyl ether [PMID 31675489]; 3,3',5,5'-tetrabromobisphenol A [PMID 31675489]; CGP 52608 [PMID 28238834]; acrolein [PMID 32699268]; all-trans-retinoic acid [PMID 33167477]; alpha-pinene [PMID 32699268]; bisphenol A [PMID 31675489]; cisplatin [PMID 27392435]; decabromodiphenyl ether [PMID 31675489]; dexamethasone [PMID 12782123]; glycidyl methacrylate [PMID 36641056]; ivermectin [PMID 32959892]; methylmercury chloride [PMID 28001369]; mono(2-ethyl-5-oxohexyl) phthalate [PMID 34478338]; ozone [PMID 32699268]; paracetamol [PMID 22230336]; perfluorononanoic acid [PMID 25812627]; perfluorooctane-1-sulfonic acid [PMID 25812627]; perfluorooctanoic acid [PMID 25812627]; rotenone [PMID 29955902]; sunitinib [PMID 31533062]; temozolomide [PMID 31758290].
AP1G2 is affected by triclosan [PMID 30510588]; valproic acid [PMID 15901671, 25979313, 29154799]; volatile organic compound [PMID 32699268].
AP1G2 is in a complex with RORA.